Pathway figure: NGS Transcriptomes and Enzyme Inhibitors Unravel Complexity of Picrosides Biosynthesis in Picrorhiza kurroa Royle ex. Benth
Paper: NGS Transcriptomes and Enzyme Inhibitors Unravel Complexity of Picrosides Biosynthesis in Picrorhiza kurroa Royle ex. Benth. Kirti Shitiz, et al. PLoS One. 2015;10(12):e0144546. PMC4687646, F1

Caption: . Complete biosynthetic pathway for Picroside-I and Picroside-II of Picrorhiza kurroa.
